Curated chemical-gene interactions, Comparative Toxicogenomics Database
Organism: Rattus norvegicus

The compound results in increased expression of protein:
- Aif1, Alb, Ap3m2, Apoa1, Atp2b4, Calb2, mt-Co1, Cth, Dars1, Dnpep, Gnai3, Gprin2, H2ac25, H2bc21, H3f3b, Hp1bp3, Krt42, Krt9, Lypla2, Mapt, Mrps7, Ncam1, Nebl, Nrgn, Pgls, Praf2, Prkar2b, Psmb5, Ptbp2, Rab3b, Rab3c, Rasa1, Rdh14, Reep1, Rpl18a, Rpl26, Rpl27, Rpl29, Rps5, Slc1a2, Snph, Snrpd1, Tagln2, Tmx4, Tpm1, Tpm2, Vamp2, Ylpm1 (PMID 35137321)

The compound results in decreased expression of protein:
- Ace, Actr2, Appl2, Atp5f1d, Calm3, Cd9, Cldn11, Cnp, Cotl1, Cox6c, Cpne4, Crip1, Cyp2d4, Dcun1d2, Dnaja4, Epha4, Fkbp5, Fn3k, Gpd1, Gstt3, Hpca, Isoc1, Itpr1, Lgalsl, Mag, Mbp, Mobp, Mog, Nefh, Nefl, Pgam2, Plp1, Plxna4, Prrt1, Psme1, Rasgrf1, Rem2, Rhog, Rplp1, Septin4, Septin9, Skp1, Slc12a2, Tagln, Ttr, Ube3c, Vat1l (PMID 35137321)

The compound results in decreased activity of protein:
- Ache (PMID 21251949)
- Bche (PMID 18761328)

The compound results in increased phosphorylation of protein:
- Mapk1, Mapk3 (PMID 35137321)

The compound results in increased expression of mRNA alternative form:
- Ache (PMID 17366821)

Interactions in context:
- the compound inhibits the reaction [GRK2 protein results in increased phosphorylation of CHRM2 protein] (PMID 16824341)
- CYP1A1 protein affects the chemical synthesis of the compound (PMID 15587241)
- CYP2B1 protein affects the chemical synthesis of the compound (PMID 15587241)
- CYP3A2 protein affects the chemical synthesis of the compound (PMID 15587241)
- CYP3A23-3A1 protein affects the chemical synthesis of the compound (PMID 15587241)
- 2-Amino-5-phosphonovalerate inhibits the reaction [the compound results in increased phosphorylation of MAPK1 protein] (PMID 35137321)
- the compound inhibits the reaction [3,5-dihydroxyphenylglycine results in increased phosphorylation of MAPK1 protein] (PMID 35137321)
- 2-Amino-5-phosphonovalerate inhibits the reaction [the compound results in increased phosphorylation of MAPK3 protein] (PMID 35137321)
- the compound inhibits the reaction [3,5-dihydroxyphenylglycine results in increased phosphorylation of MAPK3 protein] (PMID 35137321)
- [Calcium results in increased activity of PON1 protein] which affects the susceptibility to the compound (PMID 27132127)
- [Egtazic Acid results in decreased activity of PON1 protein] which affects the susceptibility to the compound (PMID 27132127)
- PON1 protein affects the metabolism of and results in decreased activity of the compound (PMID 16343727)
- PON1 protein results in increased hydrolysis of the compound (PMID 22414384)

Effects on cell and tissue processes:
- the compound results in increased action potential propagation, in Brain (PMID 26721196)
- the compound inhibits the reaction [3,5-dihydroxyphenylglycine results in increased activation of protein kinase B activity], in Hippocampus (PMID 35137321)
- the compound inhibits the reaction [[[2-Amino-5-phosphonovalerate co-treated with Picrotoxin] affects response to electrical stimulus] which results in decreased AMPA selective glutamate receptor signaling pathway], in Hippocampus (PMID 35137321)
- the compound results in decreased axon extension, in Embryo, Mammalian, Sensory Receptor Cells (PMID 18076960)
- the compound results in decreased calcium ion import, in Neurons (PMID 36347328)
- Atropine inhibits the reaction [the compound inhibits the reaction [Colforsin results in increased cAMP biosynthetic process]], in Cerebral Cortex (PMID 11835623)
- the compound inhibits the reaction [Colforsin results in increased cAMP biosynthetic process], in Cerebral Cortex (PMID 11835623)
- the compound results in decreased carboxylesterase activity, in Serum (PMID 33497710)
- the compound results in decreased carboxylesterase activity, in Liver (PMID 33497710)
- the compound affects cellular calcium ion homeostasis, in PC12 Cells (PMID 26187449)
- the compound inhibits the reaction [Oxotremorine results in increased G protein-coupled acetylcholine receptor signaling pathway], in Heart, Cell-Free System (PMID 11750078)
- the compound results in increased inhibitory chemical synaptic transmission, in CA1 Region, Hippocampal, Pyramidal Cells (PMID 35137321)
- the compound inhibits the reaction [[[2-Amino-5-phosphonovalerate co-treated with Picrotoxin] affects response to electrical stimulus] which results in increased negative regulation of excitatory postsynaptic potential], in Hippocampus (PMID 35137321)
- the compound results in increased negative regulation of voltage-gated calcium channel activity, in PC12 Cells (PMID 26187449)
- the compound results in increased positive regulation of inhibitory postsynaptic potential, in CA1 Region, Hippocampal, Pyramidal Cells (PMID 35137321)
- the compound inhibits the reaction [[[2-Amino-5-phosphonovalerate co-treated with Picrotoxin] affects response to electrical stimulus] which results in increased positive regulation of long-term synaptic depression], in Hippocampus (PMID 35137321)
- the compound results in increased positive regulation of multicellular organism growth, in Body Regions (PMID 35137321)
- the compound results in increased positive regulation of neuronal action potential, in CA1 Region, Hippocampal, Pyramidal Cells (PMID 35137321)
- the compound results in decreased positive regulation of vesicle transport along microtubule, in Cerebral Cortex, Axons, Cells, Cultured (PMID 28600141)
- the compound inhibits the reaction [[2-Amino-5-phosphonovalerate co-treated with Picrotoxin] affects response to electrical stimulus], in Hippocampus (PMID 35137321)
- the compound results in decreased righting reflex, in Body Regions (PMID 35137321)
- the compound results in decreased social behavior, in Body Regions (PMID 35137321)
- the compound results in decreased transmission of nerve impulse, in Cerebral Cortex, Neurons, Cells, Cultured (PMID 38599286)

Compound: O,O-diethyl O-3,5,6-trichloro-2-pyridyl phosphate (MeSH C009618)
